# The Colicin Lysis Protein (CLP) Family (TC 1.A.73)

Transporter Classification Database family. Class 1: Channels/Pores; subclass 1.A: α-Type Channels.

The lipopeptides of the CLP family are found in closely related γ-proteobacteria (E. coli, Klebsiella, Shigella, Citrobacter) and are usually plasmid-encoded with the colicin they secrete. They can be specific for various group A colicins which are secreted, in contrast to group B colicins which are not. Secretion involves CLP family lipopeptides and allows secretion across both membranes of the envelope of the producing bacterium. The chains are released in the medium late after synthesis. They function in the export of various colicins (E1-9, K, A10, D-157, N, S4 and U). These peptide precursors of 45-100 aas are acylated and processed in the inner membrane before being exported to the outer membrane. They exhibit one N-terminal putative signal sequence followed by a conserved cysteine residue and a C-terminal hydrophilic region (Cavard, 2002) The lysis protein (47 aas; 1 TMS) of the colicinogenic operon is essential for colicin release; it functions to activate the outer membrane phospholipase A (OMPLA) for export of colicin across the outer cell envelope. Cells with the wild-type mature LysE7 protein exhibit higher efficiency of colicicn E7 translocation across the inner membrane into the periplasm than those with the mutant LysE7 protein. The degree of inner membrane permeability induced by the mature LysE7 protein is greater than by the unmodified LysE7 precursor. The efficiency of colicin movement into the periplasm correlates with the increase in inner membrane permeability induced by LysE7 (Chen et al., 2011). Thus, the mature LysE7 protein has two critical roles: firstly, mediating the translocation of colicin E7 across the inner membrane into the periplasm, and secondly activating the OMPLA to allow colicin release (Chen et al., 2011).